Candidate Homo sapiens genes, from OCR of the figure and alias matching: OPN1MW, CNR1, PPARA, PPARD, PPARG, HTR3A, HTR4

Caption: The impact of cannabidiol on serotonin pathway and the development of colorectal cancer. In addition to other molecular actions that cannabidiol may impose on the development of colorectal cancer, such as the endocannabinoid system, immune system, and microbiome, serotonin signaling represents one of the crucial pathways by which cannabidiol may have critical impact on the hallmarks of cancer. The impacts are complex and not yet to be fully delineated. It appears that cannabidiol may prevent tumor initiation in the early stages but promote progression and invasion/metastasis in the later stages of colorectal tumorigenesis
Paper: Cannabidiol (CBD) and Colorectal Tumorigenesis: Potential Dual Modulatory Roles via the Serotonergic Pathway. Zhenhua Liu, et al. Curr Oncol. 2025 Jul;32(7). PMC12293229, F3
Pathway figure: Impact of cannabidiol on serotonin pathway and the development of colorectal cancer
